Pathway figure: Major Histocompatibility Class (MHC) class I pathway of antigen processing and presentation and the alternative pathway of cross-presentation
Paper: The Role of Antigen Processing and Presentation in Cancer and the Efficacy of Immune Checkpoint Inhibitor Immunotherapy. Anastasia Mpakali, et al. Cancers (Basel). 2021 Jan;13(1):134. PMC7796214, Figure 1
Automatic matches of the figure's words to Homo sapiens gene names (unchecked): CD8A, CD8B, TAP1, TAP2, ABCB9, PLCB3, PLCB4, PLCG1, PLCB1, PLCE1, PLCD4, PLCD3, PLCB2, PLCD1, PLCG2, PLCZ1

Caption: Overview of the Major Histocompatibility Class (MHC) class I pathway of antigen processing and presentation and the alternative pathway of cross-presentation.
